acs, acetyl-CoA synthetase (Escherichia coli K-12)
==================================================

Lipid-related gene in the LIPID MAPS Proteome Database (LMP007734). Gene ID 948572. UniProt P27550.

Synonyms: ECK4062; JW4030; acsA; yfaC
Summary: CRP-cAMP regulon. [More information is available at EcoGene: EG11448]. There are two distinct pathways by which Escherichia coli activates acetate to acetyl-CoA. [More information is available at EcoCyc: EG11448].
Biophysicochemical Properties: Kinetic parameters: KM=0.15 mM for ATP (at pH 8.5 and 37 degrees Celsius) {ECO:0000269 PubMed:21941}; KM=0.2 mM for CoA (at pH 8.5 and 37 degrees Celsius) {ECO:0000269 PubMed:21941}; KM=0.2 mM for acetate (at pH 8.5 and 37 degrees Celsius) {ECO:0000269 PubMed:21941}; Vmax=100 nmol/min/mg enzyme (at pH 8.5 and 37 degrees Celsius) {ECO:0000269 PubMed:21941}; pH dependence: Optimum pH is 8.5. {ECO:0000269 PubMed:21941};
Catalytic Activity: ATP + acetate + CoA = AMP + diphosphate + acetyl-CoA. {ECO:0000255 HAMAP-Rule:MF_01123, ECO:0000269 PubMed:21941, ECO:0000269 PubMed:7751300}.
Cofactor: Name=Mg(2+); Xref=ChEBI:CHEBI:18420; Evidence={ECO:0000255 HAMAP-Rule:MF_01123, ECO:0000269 PubMed:21941};
Disruption Phenotype: Cells lacking this gene grow as well as wild-type cells at high concentrations (>25 mM) of acetate as the sole carbon source, but grow poorly on lower concentrations (<10 mM). {ECO:0000269 PubMed:7751300}.
Function: Catalyzes the conversion of acetate into acetyl-CoA (AcCoA), an essential intermediate at the junction of anabolic and catabolic pathways. Acs undergoes a two-step reaction. In the first half reaction, Acs combines acetate with ATP to form acetyl- adenylate (AcAMP) intermediate. In the second half reaction, it can then transfer the acetyl group from AcAMP to the sulfhydryl group of CoA, forming the product AcCoA.
Function: Enables the cell to use acetate during aerobic growth to generate energy via the TCA cycle, and biosynthetic compounds via the glyoxylate shunt. Acetylates CheY, the response regulator involved in flagellar movement and chemotaxis.
Induction: By CRP and FNR, in response to rising cAMP levels, falling oxygen partial pressure and changes in carbon flux. May also be induced by acetate. {ECO:0000269 PubMed:10894724}.
Ptm: Autoacetylated. Deacetylation by CobB activates the enzyme.
Similarity: Belongs to the ATP-dependent AMP-binding enzyme family. {ECO:0000255 HAMAP-Rule:MF_01123}.
Subunit: Forms a 1:1 complex with CobB/NAD-dependent deacetylase.
KEGG pathways: Biosynthesis of secondary metabolites; Carbon metabolism; Glycolysis / Gluconeogenesis; Metabolic pathways; Methane metabolism; Microbial metabolism in diverse environments; Propanoate metabolism; Pyruvate metabolism
BioCyc pathways: 2-methylcitrate cycle I; acetate conversion to acetyl-CoA; acetate formation from acetyl-CoA II; ethanol degradation II (cytosol); glutamate degradation VII (to butanoate); pyruvate fermentation to acetate III; superpathway of acetate utilization and formation
GO function: AMP binding (IEA); ATP binding (IEA); metal ion binding (IEA); propionate-CoA ligase activity (IDA)
GO process: acetate catabolic process (IMP); Pacetyl-CoA biosynthetic process from acetate (IEA); chemotaxis (IEA); protein deacetylation (IDA)
GO component: AOFacetate-CoA ligase activity (IDA); AOFprotein deacetylase activity (IDA); AOPpeptidyl-lysine acetylation (IDA); AOPpost-translational protein acetylation (IDA)
Domains: Acetate-CoA ligase; AMP-binding, conserved site; AMP-binding enzyme C-terminal domain; AMP-dependent synthetase/ligase